Mn(III) meso-tetrakis(N-n-butoxyethylpyridinium-2-yl)porphyrin
Mus musculus, Comparative Toxicogenomics Database, MeSH C575143

Mn(III) meso-tetrakis(N-n-butoxyethylpyridinium-2-yl)porphyrin results in decreased phosphorylation of protein:
- Akt1 (PMID 30038268)

Interactions in context:
- Mn(III) meso-tetrakis(N-n-butoxyethylpyridinium-2-yl)porphyrin inhibits the reaction [POLG protein results in increased phosphorylation of AKT1 protein] (PMID 30038268)
- Mn(III) meso-tetrakis(N-n-butoxyethylpyridinium-2-yl)porphyrin promotes the reaction [POLG protein inhibits the reaction [MTOR protein binds to RICTOR protein]] (PMID 30038268)
- Mn(III) meso-tetrakis(N-n-butoxyethylpyridinium-2-yl)porphyrin inhibits the reaction [POLG protein results in increased chemical synthesis of Superoxides] (PMID 30038268)

Effects on cell and tissue processes:
- Mn(III) meso-tetrakis(N-n-butoxyethylpyridinium-2-yl)porphyrin inhibits the reaction [POLG protein results in increased activation of protein kinase B activity], in Epidermis, Cell Line (PMID 30038268)
- Mn(III) meso-tetrakis(N-n-butoxyethylpyridinium-2-yl)porphyrin promotes the reaction [[POLG protein results in increased negative regulation of TORC2 signaling] which results in decreased activation of protein kinase B activity], in Epidermis, Cell Line (PMID 30038268)
- Mn(III) meso-tetrakis(N-n-butoxyethylpyridinium-2-yl)porphyrin results in decreased activation of protein kinase B activity, in Epidermis, Cell Line (PMID 30038268)
- Mn(III) meso-tetrakis(N-n-butoxyethylpyridinium-2-yl)porphyrin promotes the reaction [POLG protein results in increased negative regulation of TORC2 signaling], in Epidermis, Cell Line (PMID 30038268)
- Mn(III) meso-tetrakis(N-n-butoxyethylpyridinium-2-yl)porphyrin inhibits the reaction [POLG protein results in increased positive regulation of autophagosome assembly], in Epidermis, Cell Line (PMID 30038268)
- Mn(III) meso-tetrakis(N-n-butoxyethylpyridinium-2-yl)porphyrin inhibits the reaction [POLG protein results in increased positive regulation of cell population proliferation], in Epidermis, Cell Line (PMID 30038268)
- Mn(III) meso-tetrakis(N-n-butoxyethylpyridinium-2-yl)porphyrin inhibits the reaction [POLG protein results in increased protein lipidation involved in autophagosome assembly], in Epidermis, Cell Line (PMID 30038268)
